Polypeptide chain elongation in Rhizobium etli (strain CIAT 652)

Class: Protein biosynthesis

Member: Elongation factor P, gene efp (RHECIAT_CH0004329), UniProt B3PRW7
  Location: Cytoplasm
  Function: Involved in peptide bond synthesis. Stimulates efficient translation and peptide-bond synthesis on native or reconstituted 70S ribosomes in vitro. Probably functions indirectly by altering the affinity of the ribosome for aminoacyl-tRNA, thus increasing their reactivity as acceptors for peptidyl transferase.
  Evidence for the pathway: by sequence model
